N-Acetyl-D-glucosamine (cpd00122) in ModelSEED biochemistry

formula C8H15NO6, charge 0, mass 221.0; SMILES CC(=O)N[C@H]1C(O)O[C@H](CO)[C@@H](O)[C@@H]1O; InChIKey OVRNDRQMDRJTHS-RTRLPJTCSA-N

Synonyms: 2-Acetamido-2-deoxy-D-glucose; 2-acetamido-2-deoxy-D-glucopyranose; 2-acetamido-2-deoxy-D-glucose; N-acetylglucosamine; GlcNAc; N-Acetylchitosamine; WURCS=2.0/1,1,0/[a2122h-1x_1-5_2*NCC/3=O]/1/

KEGG C00140; MetaCyc N-acetyl-D-glucosamine; ChEBI 506227; BiGG acgam

Formed in:
- H2O + Chitobiose => 2 N-Acetyl-D-glucosamine (rxn00016, EC 3.2.1.52)
- Acetyl-CoA + GLUM <=> CoA + H+ + N-Acetyl-D-glucosamine (rxn00895, EC 2.3.1.3)
- H2O + N4-(Acetyl-beta-D-glucosaminyl)asparagine <=> N-Acetyl-D-glucosamine + L-Asparagine (rxn00936, EC 3.2.2.11)
- H2O + Glycoprotein N-acetyl-D-glucosaminyl-phospho-D-mannose <=> H+ + N-Acetyl-D-glucosamine + Glycoprotein phospho-D-mannose (rxn03036, EC 3.1.4.45)
- Phosphate + Lacto-N-biose <=> N-Acetyl-D-glucosamine + D-Galactose 1-phosphate (rxn03634, EC 2.4.1.211)
- H2O => N-Acetyl-D-glucosamine (rxn05941, EC 2.7.1.59, 3.2.1.14)
- Phosphate => N-Acetyl-D-glucosamine + D-Galactose 1-phosphate (rxn07024, EC 2.4.1.211)
- H2O => 2 N-Acetyl-D-glucosamine (rxn07061, EC 3.2.1.52)
- H2O + N-Acetyl-D-glucosamine1-phosphate => Phosphate + N-Acetyl-D-glucosamine (rxn08038, EC 3.1.3.10)
- N-Acetyl-D-glucosamine [inside] <=> N-Acetyl-D-glucosamine [outside] (rxn08042)
- H2O + 2 H+ + N-Acetyl-D-glucosamine(anhydrous)N-Acetylmuramyl-tetrapeptide <=> N-Acetyl-D-glucosamine + 1,6-anhydrous-N-Acetylmuramyl-tetrapeptide (rxn08078)
- H2O + N-Acetyl-D-glucosamine(anhydrous)N-Acetylmuramic acid <=> N-Acetyl-D-glucosamine + 1,6-anhydrous-N-Acetylmuramate (rxn08080)
- 2 H2O + UDP-N-acetylglucosamine => Phosphate + 2 H+ + UMP + N-Acetyl-D-glucosamine (rxn10887)
- H+ [outside] + N-Acetyl-D-glucosamine [outside] <=> H+ [inside] + N-Acetyl-D-glucosamine [inside] (rxn12630)
- H2O + Chitin <=> N-Acetyl-D-glucosamine (rxn15578, EC 3.2.1.14)
- H2O + [Protein]-3-O-(N-acetyl-D-glucosaminyl)-L-serine <=> N-Acetyl-D-glucosamine + [Protein]-L-serine (rxn16515, EC 3.2.1.169)
- H2O + [Protein]-3-O-(N-acetyl-D-glucosaminyl)-L-threonine <=> N-Acetyl-D-glucosamine + [Protein]-L-threonine (rxn16517, EC 3.2.1.169)
- Phosphate + Chitobiose <=> N-Acetyl-D-glucosamine + N-Acetyl-alpha-D-glucosamine 1-phosphate (rxn16784, EC 2.4.1.280)
- H2O + Peptidoglycans <=> N-Acetyl-D-glucosamine + Peptidoglycan-With-Cleaved-Nac (rxn17945, EC 3.2.1.17)
- H2O + O-[-2-acetamido-3-O-(D-1-carboxyethyl)-2-deoxy-beta-D-glucopyranosyl]-2-deoxy-D-glucose => N-Acetyl-D-glucosamine + N-Acetylmuramate (rxn18005, EC 3.2.1.92)
- H2O + 2-acetamido-4-O-(2-amino-2-deoxy-beta-D-glucopyranosyl)-2-deoxy-D-glucose => N-Acetyl-D-glucosamine + GLUM (rxn22987, EC 3.2.1.-)
- H2O + chitotriose => N-Acetyl-D-glucosamine + Chitobiose (rxn23056, EC 3.2.1.52)
- H2O + chitobiose-6-phosphate => N-Acetyl-D-glucosamine + N-Acetyl-D-glucosamine 6-phosphate (rxn30466)
- H2O + G13038 <=> N-Acetyl-D-glucosamine + G13039 (rxn31351, EC 3.2.1.50)
- H2O + (GlcA)2(GlcNAc)2(S)2 <=> N-Acetyl-D-glucosamine + (GlcA)2(GlcNAc)1(S)2 (rxn31536)
- H2O + Chitin <=> 2 N-Acetyl-D-glucosamine (rxn35581, EC 3.2.1.52)
- H2O + (Gal)1(GlcNAc)3(LFuc)1(Man)3(Asn)1 <=> N-Acetyl-D-glucosamine + (Gal)1(GlcNAc)2(LFuc)1(Man)3(Asn)1 (rxn39952)
- H2O + 3-(4-Deoxy-beta-D-gluc-4-enuronosyl)-N-acetyl-D-glucosamine => N-Acetyl-D-glucosamine + 5-Dehydro-4-deoxy-D-glucuronate (rxn42591, EC 3.2.1.179)
- H2O + Peptidoglycans <=> N-Acetyl-D-glucosamine + NAcMur-Peptide-Undecaprenols (rxn42787, EC 3.2.1.17)
- Phosphate + 4-O-beta-D-mannopyranosyl-N-acetyl-D-glucosamine <=> N-Acetyl-D-glucosamine + D-Mannose1-phosphate (rxn46890, EC 2.4.1.320)
- H2O + N(4)-[6-(N-acetyl-alpha-D-glucosaminyl-1-phospho)-alpha-D-mannosyl-(1->2)-alpha-D-mannosyl-(glycan)]-L-asparaginyl-[protein] <=> H+ + N-Acetyl-D-glucosamine + N(4)-[6-phospho-alpha-D-mannosyl-(1->2)-alpha-D-mannosyl-(glycan)]-L-asparaginyl-[protein] (rxn49620)
- H2O [inside] + ATP [inside] + N-Acetyl-D-glucosamine [inside] => ADP [inside] + Phosphate [inside] + H+ [inside] + N-Acetyl-D-glucosamine [outside] (rxn49915)
- H2O + 3-O-(N-acetyl-beta-D-glucosaminyl)-L-seryl-[protein] <=> N-Acetyl-D-glucosamine + L-seryl-[protein] (rxn52706)
- H2O + 3-O-(N-acetyl-beta-D-glucosaminyl)-L-threonyl-[protein] <=> N-Acetyl-D-glucosamine + L-threonyl-[protein] (rxn52710)
- H2O + 6-phospho-N-acetyl-beta-D-muramate-(1->4)-N-acetyl-D-glucosamine => N-Acetyl-D-glucosamine + MurNAc 6-phosphate (rxn56165)
- H2O + N-acetyl-beta-D-glucosaminyl-(1 -> 4)-N-acetyl-beta-D-muramate => N-Acetyl-D-glucosamine + N-Acetylmuramate (rxn57099)
- H2O + Protein-N-acetyl-D-glucosamine-L-thr <=> N-Acetyl-D-glucosamine + Proteins-L-Threonines (rxn57440)
- H2O + N-acetyl-beta-D-glucosamine(anhydrous)-N-acetylmuramate => N-Acetyl-D-glucosamine + 1,6-Anhydro-N-acetyl-beta-muramate (rxn58462)
- H2O + 6-phospho-beta-D-glucosaminyl-(1->4)-N-acetyl-D-glucosamine <=> N-Acetyl-D-glucosamine + D-Glucosamine phosphate (rxn58964)
- H2O + D-Glc-NAc--Glycoproteins <=> N-Acetyl-D-glucosamine + Protein-L-serine-or-L-threonine (rxn59001)
- H2O + Protein-N-acetyl-D-glucosamin-L-serine <=> N-Acetyl-D-glucosamine + Protein-L-serines (rxn59233)
- H2O + alpha-L-fucopyranosyl-(1->3)-N-acetyl-D-glucosamine => N-Acetyl-D-glucosamine + L-Fucose (rxn59585)
- H2O + ALPHA_ACETYLGLUCOSAMINIDES <=> Alcohol + N-Acetyl-D-glucosamine (rxn60382)
- H2O + CHITIN <=> N-Acetyl-D-glucosamine + CHITIN (rxn60829)
Consumed in:
- H2O + N-Acetyl-D-glucosamine <=> Acetate + GLUM (rxn00891, EC 3.5.1.33)
- ATP + N-Acetyl-D-glucosamine <=> ADP + H+ + N-Acetyl-D-glucosamine 6-phosphate (rxn00892, EC 2.7.1.59)
- H2O + NAD + N-Acetyl-D-glucosamine <=> NADH + 2 H+ + N-Acetyl-D-glucosaminate (rxn00893, EC 1.1.1.240)
- H2O + O2 + N-Acetyl-D-glucosamine => H2O2 + H+ + N-Acetyl-D-glucosaminate (rxn00894, EC 1.1.3.29)
- UDP-galactose + N-Acetyl-D-glucosamine <=> UDP + H+ + N-Acetyllactosamine (rxn00896, EC 2.4.1.90)
- N-Acetyl-D-glucosamine <=> N-Acetyl-D-mannosamine (rxn00897, EC 2.7.1.59, 5.1.3.8)
- Phosphoenolpyruvate [inside] + N-Acetyl-D-glucosamine [outside] <=> Pyruvate [inside] + N-Acetyl-D-glucosamine 6-phosphate [inside] (rxn05485)
- N-Acetyl-D-glucosamine + Protein N-pros-phosphohistidine <=> N-Acetyl-D-glucosamine 6-phosphate + Protein histidine (rxn06883, EC 2.7.1.69)
- N-Acetyl-D-glucosamine + 1,6-anhydrous-N-Acetylmuramyl-tripeptide => H2O + 2 H+ + N-Acetyl-D-glucosamine(anhydrous)N-Acetylmuramyl-tripeptide (rxn08074)
- N-Acetyl-D-glucosamine + Inositol 1-phosphate <=> Phosphate + 1D-myo-inositol 2-Acetamido-2-deoxy-D-glucopyranoside (rxn10801)
- N-Acetyl-D-glucosamine + 25 CDPglycerol + UDP-N-acetyl-D-mannosamine <=> UDP + 25 CMP + 26 H+ + glycerol teichoic acid (n=25), unlinked, (rxn10888)
- 25 ATP + 25 D-Alanine + N-Acetyl-D-glucosamine + 25 CDPglycerol + UDP-N-acetyl-D-mannosamine <=> 25 PPi + UDP + 25 AMP + 25 CMP + 26 H+ + glycerol teichoic acid (n=25), unlinked, unsubstituted (rxn10889)
- 25 UDP-glucose + N-Acetyl-D-glucosamine + 25 CDPglycerol + UDP-N-acetyl-D-mannosamine <=> 26 UDP + 25 CMP + 51 H+ + glycerol teichoic acid (n=25), unlinked, D-ala substituted (rxn10890)
- ATP + N-Acetyl-D-glucosamine <=> ADP + H+ + N-Acetyl-D-glucosamine1-phosphate (rxn13990, EC 2.7.1.162)
- ATP + N-Acetyl-D-glucosamine <=> ADP + H+ + N-Acetyl-alpha-D-glucosamine 1-phosphate (rxn39926, EC 1.1.1.124, 1.1.1.138)
- N-Acetyl-D-glucosamine + UDP-D-galactopyranose <=> UDP + H+ + N-Acetyllactosamine (rxn42574, EC 2.4.1.90)
- UDP-N-acetylglucosamine + N-Acetyl-D-glucosamine <=> UDP + CPD0-1192 (rxn42724)
- H+ [inside] + N-Acetyl-D-glucosamine [outside] + PTSH-PHOSPHORYLATED [inside] <=> N-Acetyl-D-glucosamine 6-phosphate [inside] + Protein-Histidines [inside] (rxn43331)
- N-Acetyl-D-glucosamine [outside] + N(pros)-phospho-L-histidyl-[protein] [inside] <=> N-Acetyl-D-glucosamine 6-phosphate [inside] + L-histidyl-[protein] [inside] (rxn52773)
- O2 + N-Acetyl-D-glucosamine => H2O2 + N-acetyl-D-glucosamino-1,5-lactone (rxn56724)
- O2 + N-Acetyl-D-glucosamine => H2O2 + N-acetylglucosaminolactone (rxn57033)